EC 3.2.1.3: glucan 1,4-alpha-glucosidase (BRENDA) (part 3 of 16)
KM in Aspergillus awamori: 0.333 mg/ml for maltose [Yamasaki 1977a]; 0.07 mM for maltoheptaose (mutant enzyme S411C) [Fang 1998]; 0.083 mM for maltoheptaose (wild-type enzyme) [Fang 1998]; 0.104 mM for maltoheptaose (mutant enzyme S411A) [Fang 1998]; 0.132 mM for maltoheptaose (mutant enzyme S411G) [Fang 1998]; 0.148 mM for maltoheptaose (mutant enzyme S411D) [Fang 1998]; 0.53 mM for maltose (mutant enzyme S411C) [Fang 1998]; 1.01 mM for maltose (wild-type enzyme) [Fang 1998]; 1.26 mM for maltose (mutant enzyme S411A) [Fang 1998]; 1.59 mM for maltose (mutant enzyme S411G) [Fang 1998]; 3.58 mM for maltose (mutant enzyme S411D) [Fang 1998]; 12.3 mM for isomaltose (mutant enzyme S411C) [Fang 1998]; 23.5 mM for isomaltose (wild-type enzyme) [Fang 1998]; 26.2 mM for isomaltose (wild-type enzyme) [Fang 1998]; 27.9 mM for isomaltose (mutant enzyme S411A) [Fang 1998]; Km-values for C320A/E400C and the cysteinesulfinic acid derivative of C320A/E400C [Fierobe 1998]; 0.1 mM for maltopentaose (wild-type enzyme) [Fierobe 1998]; 0.11 mM for maltohexaose (wild-type enzyme) [Fierobe 1998]; 0.12 mM for maltoheptaose (wild-type enzyme) [Fierobe 1998]; 0.18 mM for maltotetraose (wild-type enzyme) [Fierobe 1998]; 0.29 mM for maltotriose (wild-type enzyme) [Fierobe 1998]; 3 mM for maltose (wild-type enzyme) [Fierobe 1998]; 3.4 mM for 4-nitrophenyl alpha-D-glucoside (wild-type enzyme) [Fierobe 1998]; 17 mM for panose (wild-type enzyme) [Fierobe 1998]; 32 mM for nigerose (wild-type enzyme) [Fierobe 1998]; 38 mM for isomaltose (wild-type enzyme) [Fierobe 1998]; 70 mM for alpha-D-glucopyranosyl fluoride (wild-type enzyme) [Fierobe 1998]; 150 mM for kojibiose (wild-type enzyme) [Fierobe 1998]; Km-values for the wild type enzyme and the mutant enzymes V181T/N182Y/G183A, P307A/T310V/Y312M/N313G and V181T/N182Y/G183A/P307A/T310V/Y312M/N313G [Fierobe 1996]; 0.25 mM for maltotriose (recombinant enzyme expressed in Saccharomyces cerevisiae) [Fierobe 1997]; 0.28 mM for maltotriose (recombinant enzyme expressed in Aspergillus niger) [Fierobe 1997]; 0.29 mM for maltotriose (recombinant enzyme expressed in Pichia pastoris) [Fierobe 1997]; 1.21 mM for maltose (recombinant enzyme expressed in Aspergillus niger) [Fierobe 1997]; 1.82 mM for maltose (recombinant enzyme expressed in Saccharomyces cerevisiae) [Fierobe 1997]; 2.97 mM for maltose (recombinant enzyme expressed in Pichia pastoris) [Fierobe 1997]; 0.14 mM for maltoheptaose (wild-type enzyme or mutant enzymes Gly183Lys or S184H) [Sierks 1994]
KM in Aspergillus awamori: 0.158 mM for maltoheptaose (mutant enzyme S119Y) [Sierks 1994]; 0.17 mM for maltopentaose (mutant enzyme S119Y) [Sierks 1994]; 0.206 mM for maltohexaose (mutant enzyme S119Y) [Sierks 1994]; 0.25 mM for maltotetraose (mutant enzyme S119Y) [Sierks 1994]; 0.39 mM for maltotriose (mutant enzyme S119Y) [Sierks 1994]; 0.9 mM for maltose (mutant enzyme S184H) [Sierks 1994]; 1.08 mM for maltose (mutant enzyme G183K) [Sierks 1994]; 1.1 mM for maltose (mutant enzyme S119Y) [Sierks 1994]; 1.4 mM for maltose (wild-type enzyme) [Sierks 1994]; 17.4 mM for isomaltose (mutant enzyme S184H) [Sierks 1994]; 24.6 mM for isomaltose (wild-type enzyme) [Sierks 1994]; 39 mM for isomaltose (mutant enzyme Gly183Lys) [Sierks 1994]; 42 mM for isomaltose (mutant enzyme S119Y) [Sierks 1994]; 0.1 mM for maltopentaose (recombinant glucoamylase) [Sauer 2000]; 0.11 mM for maltohexaose (recombinant glucoamylase) [Sauer 2000]; 0.12 mM for maltoheptaose (recombinant glucoamylase) [Sauer 2000]; 0.18 mM for maltotetraose (recombinant glucoamylase) [Sauer 2000]; 0.29 mM for maltotriose (recombinant glucoamylase) [Sauer 2000]; 3 mM for maltose (recombinant glucoamylase) [Sauer 2000]; 15 mM for isomaltotetraose (recombinant glucoamylase) [Sauer 2000]; 16 mM for isomaltopentaose (recombinant glucoamylase) [Sauer 2000]; 17 mM for isomaltoheptaose (recombinant glucoamylase) [Sauer 2000]; 18 mM for isomaltotriose (recombinant glucoamylase) [Sauer 2000]; 18 mM for isomaltohexaose (recombinant glucoamylase) [Sauer 2000]; 38 mM for isomaltose (recombinant glucoamylase) [Sauer 2000]; 0.72 mM for maltose (45°C, pH 4.4) [Liu 2000]; 0.78 mM for maltose (50°C, pH 4.5) [Liu 2003]
kcat in Aspergillus awamori: 0.22 s-1 for isomaltose (mutant enzyme S411C) [Fang 1998]; 0.63 s-1 for isomaltose (mutant enzyme S411A) [Fang 1998]; 0.72 s-1 for isomaltose (wild-type enzyme) [Fang 1998]; 0.93 s-1 for isomaltose (mutant enzyme S411G) [Fang 1998]; 4.36 s-1 for maltose (mutant enzyme S411D) [Fang 1998]; 7.78 s-1 for maltose (mutant enzyme S411C) [Fang 1998]; 14.5 s-1 for maltose (mutant enzyme S411G) [Fang 1998]; 15.8 s-1 for maltoheptaose (mutant enzyme S411D) [Fang 1998]; 18.9 s-1 for maltose (mutant enzyme S411A) [Fang 1998]; 20.4 s-1 for maltose (wild-type enzyme) [Fang 1998]; 33 s-1 for maltoheptaose (mutant enzyme S411C) [Fang 1998]; 59.4 s-1 for maltoheptaose (mutant enzyme S411A) [Fang 1998]; 72.3 s-1 for maltoheptaose (wild-type enzyme) [Fang 1998]; 84 s-1 for maltoheptaose (mutant enzyme S411G) [Fang 1998]; turnover numbers for C320A/E400C and the cysteinesulfinic acid derivative of C320A/E400C [Fierobe 1998]; 0.13 s-1 for kojibiose (wild-type enzyme) [Fierobe 1998]; 0.14 s-1 for nigerose (wild-type enzyme) [Fierobe 1998]; 0.25 s-1 for 4-nitrophenyl alpha-D-glucoside (wild-type enzyme) [Fierobe 1998]; 0.27 s-1 for isomaltose (wild-type enzyme) [Fierobe 1998]; 6.8 s-1 for maltose (wild-type enzyme) [Fierobe 1998]; 6.9 s-1 for panose (wild-type enzyme) [Fierobe 1998]; 27.3 s-1 for maltopentaose (wild-type enzyme) [Fierobe 1998]; 28 s-1 for maltotriose (wild-type enzyme) [Fierobe 1998]; 45 s-1 for maltotetraose (wild-type enzyme) [Fierobe 1998]; 49 s-1 for maltohexaose (wild-type enzyme) [Fierobe 1998]; 54 s-1 for maltoheptaose (wild-type enzyme) [Fierobe 1998]; 300 s-1 for alpha-D-glucopyranosyl fluoride (wild-type enzyme) [Fierobe 1998]; turnover numbers for the wild-type enzyme and the mutant enzymes V181T/N182Y/G183A, P307A/T310V/Y312M/N313G and V181T/N182Y/G183A/P307A/T310V/Y312M/N313G [Fierobe 1996]; turnover numbers for the recombinant enzymes with maltose through maltoheptaose as substrates [Fierobe 1997]; 6.8 s-1 for maltose (recombinant enzyme expressed in Pichia pastoris) [Fierobe 1997]; 10.7 s-1 for maltose (recombinant enzyme expressed in Aspergillus niger) [Fierobe 1997]; 11.3 s-1 for maltose (recombinant enzyme expressed in Saccharomyces cerevisiae) [Fierobe 1997]; 27.6 s-1 for maltotriose (recombinant enzyme expressed in Pichia pastoris) [Fierobe 1997]; 30.9 s-1 for maltotriose (recombinant enzyme expressed in Saccharomyces cerevisiae) [Fierobe 1997]; 33.5 s-1 for maltotriose (recombinant enzyme expressed in Aspergillus niger) [Fierobe 1997]
kcat in Aspergillus awamori: 44.7 s-1 for maltotetraose (recombinant enzyme expressed in Pichia pastoris) [Fierobe 1997]; 0.29 s-1 for isomaltose (mutant enzyme S184H) [Sierks 1994]; 0.36 s-1 for isomaltose (mutant enzyme S119Y) [Sierks 1994]; 0.41 s-1 for isomaltose (wild-type enzyme) [Sierks 1994]; 0.53 s-1 for isomaltose (mutant enzyme G183K) [Sierks 1994]; 9.2 s-1 for maltose (wild-type enzyme) [Sierks 1994]; 9.8 s-1 for maltose (mutant S184H) [Sierks 1994]; 10.1 s-1 for maltose (mutant S119Yr) [Sierks 1994]; 10.4 s-1 for maltose (mutant G83K) [Sierks 1994]; 41.8 s-1 for maltopentaose (mutant enzyme S119Y) [Sierks 1994]; 45 s-1 for maltotriose (mutant enzyme S119Y) [Sierks 1994]; 49.9 s-1 for maltotetraose (mutant enzyme S119Y) [Sierks 1994]; 50.3 s-1 for maltohexaose (mutant enzyme S119Y) [Sierks 1994]; 57 s-1 for maltoheptaose (mutant enzyme S119Y) [Sierks 1994]; 66 s-1 for maltoheptaose (wild-type enzyme) [Sierks 1994]; 72 s-1 for maltoheptaose (mutant enzyme G183K) [Sierks 1994]; 79 s-1 for maltoheptaose (mutant enzyme S184H) [Sierks 1994]; 0.27 s-1 for isomaltose (recombinant glucoamylase) [Sauer 2000]; 0.64 s-1 for isomaltotriose (recombinant glucoamylase) [Sauer 2000]; 0.99 s-1 for isomaltotetraose (recombinant glucoamylase) [Sauer 2000]; 1.2 s-1 for isomaltopentaose (recombinant glucoamylase) [Sauer 2000]; 1.3 s-1 for isomaltoheptaose (recombinant glucoamylase) [Sauer 2000]; 1.5 s-1 for isomaltohexaose (recombinant glucoamylase) [Sauer 2000]; 2-8 s-1 for maltotriose (recombinant glucoamylase) [Sauer 2000]; 6.8 s-1 for maltose (recombinant glucoamylase) [Sauer 2000]; 44 s-1 for maltopentaose (recombinant glucoamylase) [Sauer 2000]; 45 s-1 for maltotetraose (recombinant glucoamylase) [Sauer 2000]; 49 s-1 for maltohexaose (recombinant glucoamylase) [Sauer 2000]; 54 s-1 for maltoheptaose (recombinant glucoamylase) [Sauer 2000]; 8.67 s-1 for maltose (45°C, pH 4.4) [Liu 2000]; 8.9 s-1 for maltose (50°C, pH 4.5) [Liu 2003]
Specific activity in Aspergillus awamori: 26-39 µmol/min/mg (immobilized glucoamylase) [Ruadze 2001]; 20.6 µmol/min/mg [Liu 2000]; 21000 µmol/min/mg [Liu 2003]; 300 µmol/min/mg (purified commercial preparation) [Kovalenko 2006]; 200 µmol/min/mg (purified commercial preparation) [Kovalenko 2007]; 0.12 U/ml, substrate pullulan [Kim 2010]; 0.51 U/ml, substrate isomaltose [Kim 2010]; values between 0.56 to 1.02 U/ml for different transformants [Kim 2010]
Expression in Aspergillus awamori: up-regulated (about several 100fold increase in expression by starch) [Kumar 2009]
Localisation in Aspergillus awamori: extracellular (the enzyme is secreted by the cells) [Frater 2005]; cell wall (the enzyme is adsorbed to the cell wall) [Norouzian 2005]; extracellular [Norouzian 2005]
Source tissue in Aspergillus awamori: commercial preparation [Kovalenko 2006, Rakhimova 2006, Kovalenko 2007]; significant glucoamylase activity is detected specifically in the seeds but not other tissues of the transgenic rice lines [Xu 2008]
Post-translational modification in Aspergillus awamori: glycoprotein [Manjunath 1983, Sauer 2000, Liu 2000, Norouzian 2005]; glycoprotein (glycosyl chains of 5 and 8 sugar residues are linked to Asp171 and Asp395 respectively) [Aleshin 1994]; glycoprotein (two N-linked and about forty short mannose-bearing O-linked sugars per molecule. O-linked sugars essentially contribute to the stabilization of glucoamylase domains) [Neustroev 1993]; glycoprotein (deglycosylation of the enzyme leads to reduced thermal stability and a decrease in enzyme secretion, O-glycosylation) [Norouzian 2005]; proteolytic modification (acid proteinases are involved in generating multiple glucoamylase forms in the fungus Aspergillus awamori through limited hydrolysis of this enzyme decreasing the stability of the enzyme in a pH-dependent manner, methods for removal of proteolytic activity, overview) [Rakhimova 2006]
Variants in Aspergillus awamori: S411A (54-74% of the catalytic efficiency of the wild type enzyme. Increased pH-optimum by 0.8 units for both maltose and maltoheptaose hydrolysis while maintaining a high level of activity and catalytic efficiency. In hydrolysis of 28% DE 10 maltodextrin, the mutant enzyme has a pH optimum of 7 compared with 5.6 for wild-type enzyme, and has higher initial rates of glucose production than wild-type enzyme at all pH values tested above pH 6.6) [Fang 1998]; S411C (54-74% of the catalytic efficiency of the wild type enzyme) [Fang 1998]; S411D (6-12% of the catalytic efficiency of the wild type enzyme) [Fang 1998]; S411G (catalytic efficiency like that of wild type enzyme for isomaltose, maltose and maltoheptaose hydrolysis at pH 4.4) [Fang 1998]; S411H (6-12% of the catalytic efficiency of the wild type enzyme) [Fang 1998]; E400C (cysteinesulfinic acid derivative of C320A/E400C-SO2H has a 700times higher turnover number towards maltose relative to C320A/E400C, while the Km-value is unchanged. Compared to wild-type enzyme, the C400-SO2H derivative has a turnover number of 150-190% and 85-320% on maltooliogosaccharides and isomaltooligosaccharides respectively, while Km-values are similar to that of wild-type for disaccharides and 3.5-5.5fold and 1.8-2.5fold higher for the longer maltooligosaccharides and isomaltooligosaccharides. The inhibition constant of cysteinesulfinic acid derivative of C320A/E400C-SO2H for acarbose increases more than 10000-fold) [Fierobe 1998]; A246C (the T50-value is enhanced by 4°C to 73°C. Compared to wild-type enzyme, the mutant is twice as active at 66°C but half as active at 45°C) [Fierobe 1996]; C320A (barely improved thermostability or altered activity) [Fierobe 1996]; P307A/T310V/Y312M/N313G (up to 15fold decreased turnover-number for alpha-1,4-linked substrates. Up to 9fold increase in Km-value for alpha-1,6-linked substrates) [Fierobe 1996]; V181T/N182Y/G183A (2fold increased Km-value for alpha-1,4-linked substrates: For alpha-1,6-linked substrates a 2fold increase in Km and a 3fold decrease in turnover-number) [Fierobe 1996]; V181T/N182Y/G183A/P307A/T310V/Y312M/A313G (remarkably low Km-value for isomaltotriose through isomaltoheptaose and elevated turnover-number on isomaltose, resulting in an approximately 2fold improved catalytic effeciency) [Fierobe 1996]; G183K (slight increase in activity as compared with the wild-type enzyme towards maltose. The mutation broadens the optimal pH range for activity towards acidic as well as alkaline conditions. Selectivity of the mutant for alpha-1,4-linked disaccharides over alpha-1,6-linked disaccharides is enhanced 2.3fold to 3.5fold) [Sierks 1994]
Variants in Aspergillus awamori: S119Y (slight increase in activity as compared with the wild-type enzyme towards maltose. Selectivity of the mutant for alpha-1,4-linked disaccharides over alpha-1,6-linked disaccharides is enhanced 2.3fold to 3.5fold) [Sierks 1994]; S184H (slight increase in activity as compared with the wild-type enzyme towards maltose. The mutation broadens the optimal pH range for activity towards acidic as well as alkaline conditions. Selectivity of the mutant for alpha-1,4-linked disaccharides over alpha-1,6-linked disaccharides is enhanced 2.3fold to 3.5fold) [Sierks 1994]; E400C (further oxidation of Cys thiol group to sulfinic acid, up to 300% higher kcat and decreased Km compared to wild-type, depending on substrate) [Sauer 2000]; D71N (increase in thermosability at 65 and 75°C) [Liu 2000]; DELTA439-441 (increase in thermosability at 65 and 75°C) [Liu 2000]; G447S (increase in thermosability at 65 and 75°C) [Liu 2000]; Q409P (increase in thermosability at 65 and 75°C) [Liu 2000]; A276C/S347C (101% of wild-type kcat) [Liu 2003]; A276C/S347C/S298C (107% of wild-type kcat) [Liu 2003]; E389M (104% of wild-type kcat) [Liu 2003]; G396A (90% of wild-type kcat) [Liu 2003]; G396A/G407A (92% of wild-type kcat) [Liu 2003]; G407A (96% of wild-type kcat) [Liu 2003]; H391M (89% of wild-type kcat) [Liu 2003]; S298C/L354C (104% of wild-type kcat) [Liu 2003]; S386L (103% of wild-type kcat) [Liu 2003]; S418L (103% of wild-type kcat) [Liu 2003]; T390L (101% of wild-type kcat) [Liu 2003]; T416L (101% of wild-type kcat) [Liu 2003]; the enzyme immobilized on foamed glass covered with the catalytic filament carbon layer is highly active and stable, the effect of the carbon layer synthesized on the surface of aluminum oxide on the properties of biocatalysts shows that the glucoamylase adsorbed on the carbon-containing mesoporous ny-aluminum oxide exhibits a greater activity than the glucoamylase adsorbed on the macroporous alpha-aluminum oxide, kinetics, overview [Kovalenko 2006]; the enzyme from commercial preparation is immobilized by sorption on a carbon support Sibunit, starch and dextrin hydrolysis kinetic parameters of glucoamylase, including the rate constant of thermal inactivation, show that immobilization of the enzyme results in a 1000fold increase in enzyme stability in comparison to the dissolved enzyme, presence of the dextrin substrate has a stabilizing effect, increase in dextrin concentration to 53% increases the thermostability of the immobilized enzyme, the immobilized-enzyme biocatalyst for starch saccharification has a high operational stability, half-inactivation time at 60°C exceeds 30 days, method optimization, overview [Kovalenko 2007]
Variants in Aspergillus awamori: S54P/T314A/H415Y (the mutant enzyme is more thermostable compared to the wild-type enzyme at 70°C. The mutation does not affect the protein secretion nor the production of the enzyme) [Pavezzi 2011]; A246C (site-directed mutagenesis, the mutant has a strong additive thermostabilizing effect) [Surzhik 2010]; G127A/P128A (site-directed mutagenesis, the mutation decreases the enzyme thermostability compared to the wild-type protein) [Surzhik 2010]; G137A (site-directed mutagenesis, the mutant has a strong additive thermostabilizing effect) [Surzhik 2010]; G139A (site-directed mutagenesis, the mutant has a strong additive thermostabilizing effect) [Surzhik 2010]; I136L (site-directed mutagenesis, the mutant has a strong additive thermostabilizing effect) [Surzhik 2010]; molecular construction, molecular modeling and molecular dynamics of engineered enzyme with higher thermostability through optimized intrinsic interactions within alpha-helix D, overview [Surzhik 2010]; P128A (site-directed mutagenesis, the mutant destabilizes the enzyme) [Surzhik 2010]; P128A/G139A/I136L (site-directed mutagenesis, mutations G139A and I136L, located in the center of alpha-helix, completely compensate for the destabilization caused by substitution P128A) [Surzhik 2010]
Subunits in Aspergillus awamori: monomer (1 * 67500, SDS-PAGE) [Manjunath 1983]; monomer (1 * 88000, SDS-PAGE) [Yamasaki 1977a]; x * 82327, mass spectroscopy, recombinant GA expressed in Pichia pastoris [Sauer 2000]; x * 82839, mass spectroscopy, recombinant GA expressed in Aspergillus niger [Sauer 2000]; x * 83869, mass spectroscopy, recombinant GA expressed in Saccharomyces cerevisiae [Sauer 2000]; the enzyme consists of a catalytic domain and a starch binding domain connected by an O-glycosylated peptide linker located at the N-terminus [Norouzian 2005]; fungal glucoamylases contain up to 7 subsites for substrate binding with highly varying affinity, the enzymes have two domains, namely a catalytic domain and a starch binding domain, the two domains are connected by an O-glycosylated polypeptide linker located at the N-terminus [Norouzian 2005]
Molecular weight in Aspergillus awamori: 67500 Da (1 * 67500, SDS-PAGE) [Manjunath 1983]; 71600 Da (gel filtration) [Manjunath 1983]; 83700 Da (calculation from diffusion and sedimentation data) [Yamasaki 1977a]; 88000 Da (1 * 88000, SDS-PAGE) [Yamasaki 1977a]; 80370 Da (MALDI-MS) [Fierobe 1997]; 82330 Da (recombinant enzyme expressed in Pichia pastoris, matrix-assisted laser desorption ionization mass spectrometry) [Fierobe 1997]; 82840 Da (recombinant enzyme expressed in Aspergillus niger, MALDI-MS) [Fierobe 1997]; 83870 Da (recombinant enzyme expressed in Saccharomyces cerevisiae, matrix-assisted laser desorption ionization mass spectrometry) [Fierobe 1997]; 82327 Da (x * 82327, mass spectroscopy, recombinant GA expressed in Pichia pastoris) [Sauer 2000]; 82839 Da (x * 82839, mass spectroscopy, recombinant GA expressed in Aspergillus niger) [Sauer 2000]; 83869 Da (x * 83869, mass spectroscopy, recombinant GA expressed in Saccharomyces cerevisiae) [Sauer 2000]; 83000 Da (SDS-PAGE) [Kim 2010]; 100000 Da (mutant S54P/T314A/H415Y) [Pavezzi 2011]
pH optimum in Aspergillus awamori: 4.5 [Yamasaki 1977a]; 4 (hydrolysis of maltose, wild-type enzyme) [Fang 1998]; 4.1 (hydrolysis of maltose, mutant enzyme S411H) [Fang 1998]; 4.2 (hydrolysis of maltose, mutant enzyme S411G) [Fang 1998]; 4.4 (hydrolysis of maltose, mutant enzyme S411D) [Fang 1998]; 4.7 (hydrolysis of maltoheptaose, wild-type enzyme) [Fang 1998]; 4.8 (hydrolysis of maltose, mutant enzyme S411A and S411C) [Fang 1998]; 5 (hydrolysis of maltoheptaose, mutant enzyme S411G) [Fang 1998]; 5.5 (hydrolysis of maltoheptaose, mutant enzyme S411A) [Fang 1998]; 4-5.5 (immobilized glucoamylase) [Ruadze 2001]; 5 (native glucoamylase) [Ruadze 2001]; 4.6 [Kovalenko 2006, Kovalenko 2007]; 4.5 (assay at) [Rakhimova 2006, Surzhik 2010]; 5-5.5 [Xu 2008]; 5.5 (assay at) [Kim 2010]; 4.5 (mutant S54P/T314A/H415Y) [Pavezzi 2011]
pH range in Aspergillus awamori: 2-7 (native glucoamylase, approx. 20% of maximal activity at pH 2.0 and pH 6.0, respectively, immobilized glucoamylase, approx. 30% of maximal activity at pH 2.0, approx. 40% of maximal activity at pH 6.0) [Ruadze 2001]
Temperature optimum in Aspergillus awamori: 60 °C [Yamasaki 1977a, Norouzian 2005, Xu 2008]; 60-70 °C (immobilized glucoamylase) [Ruadze 2001]; 65 °C (native glucoamylase) [Ruadze 2001]; 50 °C [Kovalenko 2006, Kovalenko 2007]; 40 °C (assay at) [Kim 2010]; 65 °C (mutant S54P/T314A/H415Y) [Pavezzi 2011]; 50 °C (assay at) [Surzhik 2010]
Temperature range in Aspergillus awamori: 20-75 °C (immobilized glucamylase, approx. 20% of maximal activity at 30°C, approx. 50% of maximal activity at 75°C) [Ruadze 2001]; 25-80 °C [Kovalenko 2007]
pH stability in Aspergillus awamori: 5-9 (stable) [Yamasaki 1977a]; 5.5-9 (the recombinant enzyme mutant S54P/T314A/H415Y retains 80% of its activity within this range) [Pavezzi 2011]
Thermal stability in Aspergillus awamori: 50 °C (stable up to) [Yamasaki 1977a]; 37 °C (freshly isolated purified commercial preparation, 10 h, loss of 50% activity, purified commercial preparation after 6 months of storage, 10 h, loss of 75% activity) [Rakhimova 2006]; 55 °C (freshly isolated purified commercial preparation, 10 h, loss of over 80% activity, purified commercial preparation after 6 months of storage, 10 h, loss of over 90% activity) [Rakhimova 2006]; 60 °C (purified recombinant enzyme mutant S54P/T314A/H415Y, stable up to, irreversible thermo-inactivation of the mutant enzyme follows first-order kinetics) [Pavezzi 2011]; 65 °C (purified recombinant enzyme mutant S54P/T314A/H415Y, half-life is 76 min) [Pavezzi 2011]
Stability in Aspergillus awamori: modification of the carbohydrate component by adding 1-deoxymannonojirimycin to the culture medium induces inhibition of alpha-mannosidase involved in the processing, leading to a more complete glycosylation and consequently to a higher stability of the enzyme [Neustroev 1993]; starch at 10% stabilizes the purified enzyme at 55°C [Rakhimova 2006]
Storage in Aspergillus awamori: 5°C, half-life 6 days in absence of protease inhibitor, in presence of protease inhibitor mixture the enzyme is stable for at least 1 year showing 95% remaining activity [Frater 2005]
Crystal structure in Aspergillus awamori: crystal structure of glucoamylase at 2.2-2.4 A resolution [Sauer 2000]
Cloning in Aspergillus awamori: expression in Pichia pastoris, Saccharomyces cerevisiae or Aspergillus niger. In Pichia pastoris the C320A/E400C double mutant is produced at 75% of the wild-type glucoamylase, while the corresponding single mutants are produced at 1% and 20% of the wild-type level, respectively [Fierobe 1997]; expression in Pichia pastoris, Saccharomyces cerevisiae and Aspergillus niger [Sauer 2000]; expression in Saccharomyces cerevisiae [Liu 2000]; expression in Saccharomyces cerevisae [Liu 2003]; expressed in transgenic rice seeds [Xu 2008]; expression of wild-type and mutant S54P/T314A/H415Y enzymes in Saccharomyces cerevisiae [Pavezzi 2011]; expression of wild-type enzyme in Saccharomyces cerevisiae strain C468, cloning and expression of mutant enzymes in Escherichia coli strain DH5alpha [Surzhik 2010]
Purification in Aspergillus awamori: wild-type enzyme [Fierobe 1997]; ethanol precipitation [Ruadze 2001]; recombinant glucoamylase [Liu 2000]; recombinant glucoamylase, acarbose affinity chromatography [Liu 2003]; further purification of the commercial preparation by anion exchange chromatography [Rakhimova 2006]; recombinant enzyme mutant S54P/T314A/H415Y from Saccharomyces cerevisiae by acarbose affinity chromatography [Pavezzi 2011]
Application in Aspergillus awamori: biotechnology (the enzyme immobilized on foamed glass covered with the catalytic filament carbon layer is highly active and stable, the effect of the carbon layer synthesized on the surface of aluminum oxide on the properties of biocatalysts shows that the glucoamylase adsorbed on the carbon-containing mesoporous ny-aluminum oxide exhibits a greater activity than the glucoamylase adsorbed on the macroporous alpha-aluminum oxide, kinetics, overview) [Kovalenko 2006]; synthesis (preparations of glucoamylase are widely used in many branches of industry for hydrolyzing starch-containing raw materials) [Rakhimova 2006]; biotechnology (the enzyme from commercial preparation is immobilized by sorption on a carbon support Sibunit, starch and dextrin hydrolysis kinetic parameters of glucoamylase, including the rate constant of thermal inactivation, show that immobilization of the enzyme results in a 1000fold increase in enzyme stability in comparison to the dissolved enzyme, presence of the dextrin substrate has a stabilizing effect, increase in dextrin concentration to 53% increases the thermostability of the immobilized enzyme, the immobilized-enzyme biocatalyst for starch saccharification has a high operational stability, half-inactivation time at 60°C exceeds 30 days) [Kovalenko 2007]; industry (an important industrial enzyme used in starch enzymatic saccharification) [Xu 2008]; food industry (ethanol production, production of sugars) [Kumar 2009]
Names used in Aspergillus awamori: GA [Ruadze 2001, Sauer 2000, Liu 2000, Liu 2003, Norouzian 2005]; glucoamylase [Frater 2005, Norouzian 2005, Kovalenko 2006, Rakhimova 2006, Kovalenko 2007, Xu 2008, Kim 2010, Kumar 2009, Pavezzi 2011, Surzhik 2010]; amyloglucosidase [Norouzian 2005]; gamma-amylase [Norouzian 2005]; exo-1,4-alpha-glucosidase [Kovalenko 2006, Kovalenko 2007]; GA1 [Kim 2010]
Organism in Aspergillus awamori: var. X-100/D27 [Golubev 1992]

References:
[Manjunath 1983] Manjunath, P.; Shenoy, B.C.; Raghavendra Roa, M.R. Fungal glucoamylases (1983), J. Appl. Biochem., 5, 235-260.
[Yamasaki 1977a] Yamasaki, Y.; Suzuki, Y.; Ozawa, J. Three forms of alpha-glucosidase and a glucoamylase from Aspergillus awamori (1977), Agric. Biol. Chem., 41, 2149-2161.
[Aleshin 1994] Aleshin, A.E.; Hoffman, C.; Firsov, L.M.; Honzatko, R.B. Refined crystal structures of glucoamylase from Aspergillus awamori var. X100 (1994), J. Mol. Biol., 13; 238, 575-591.
[Golubev 1992] Golubev, A.M.; Neustroev, K.N.; Aleshin, A.E.; Firsov, L.M. Crystallization and preliminary X-ray study of minor glucoamylase from Aspergillus awamori variant X-100/D27 (1992), J. Mol. Biol., 226, 271-272.
[Fang 1998] Fang, T.Y.; Ford, C. Protein engineering of Aspergillus awamori glucoamylase to increase its pH optimum (1998), Protein Eng., 11, 383-388.
[Neustroev 1993] Neustroev, K.N.; Golubev, A.M.; Firsov, L.M.; Ibatullin, F.M.; Protasevich, I.I.; Makarov, A.A. Effect of modification of carbohydrate component on properties of glucoamylase (1993), FEBS Lett., 316, 157-160.
[Fierobe 1998] Fierobe, H.P.; Clarke, A.J.; Tull, D.; Svensson, B. Enzymatic properties of the cysteinesulfinic acid derivative of the catalytic-base mutant Glu400->Cys of glucoamylase from Aspergillus awamori (1998), Biochemistry, 37, 3753-3759.
[Fierobe 1996] Fierobe, H.P. Mutational modulation of substrate bond-type specificity and thermostability of glucoamylase from Aspergillus awamori by replacement with short homologue active site sequences and thiol/disulfide engineering (1996), Biochemistry, 35, 8696-8704.
[Fierobe 1997] Fierobe, H.P.; Mirgorodskaya, E.; Frandsen, T.P.; Roepstorff, P.; Svensson, B. Overexpression and characterization of Aspergillus awamori wild-type and mutant glucoamylase secreted by the methylotrophic yeast Pichia pastoris: comparison with wild-type recombinant glucoamylase produced using Saccharomyces cerevisiae and Aspergillus niger as hosts (1997), Protein Expr. Purif., 9, 159-170.
[Sierks 1994] Sierks, M.R.; Svennson, B. Protein engineering of the relative specificity of glucoamylase from Aspergillus awamori based on sequence similarities between starch degrading enzymes (1994), Protein Eng., 7, 1479-1484.
[Ruadze 2001] Ruadze, I.D.; Zherebtsov, N.A.; Slepokurova, Y.I.; Selemenev, V.F.; Shkutina, I.V.; Stoyanova, O.F. Preparation and characterization of immobilized Aspergillus awamori 466 glucoamylase (2001), Appl. Biochem. Microbiol., 37, 178-183.
[Sauer 2000] Sauer, J.; Sigurskjold, B.W.; Christensen, U.; Frandsen, T.P.; Mirgorodskaya, E.; Harrison, M.; Roepstorff, P.; Svensson, B. Glucoamylase: structure/function relationships, and protein engineering (2000), Biochim. Biophys. Acta, 1543, 275-293.
[Liu 2000] Liu, H.L.; Doleyres, Y.; Coutinho, P.M.; Ford, C.; Reilly, P.J. Replacement and deletion mutations in the catalytic domain and belt region of Aspergillus awamori glucoamylase to enhance thermostability (2000), Protein Eng., 13, 655-659.
[Liu 2003] Liu, H.L.; Wang, W.C. Protein engineering to improve the thermostability of glucoamylase from Aspergillus awamori based on molecular dynamics simulations (2003), Protein Eng., 16, 19-25.
[Frater 2005] Frater, T.; Nemestothy, N.; Gubicza, L.; Belafi-Bako, K. Enhancement of operation and storage stability of glucoamylase from Aspergillus awamori by a protease inhibitor preparation (2005), Biocatal. Biotransform., 23, 281-284.
[Norouzian 2005] Norouzian, D.; Akbarzadeh, A.; Scharer, J.M.; Moo Young, M. Fungal glucoamylases (2005), Biotechnol. Adv., 24, 80-85.
[Kovalenko 2006] Kovalenko, G.A.; Perminova, L.V.; Plaksin, G.V.; Chuenko, T.V.; Komova, O.V.; Rudina, N.A. Immobilized glucoamylase: A biocatalyst of dextrin hydrolysis (2006), Appl. Biochem. Microbiol., 42, 145-149.
[Rakhimova 2006] Rakhimova, N.M.; Khasanov, K.T.; Davranov, K.D. The effect of acid proteinases on the activity and stability of glucoamylase preparations (2006), Appl. Biochem. Microbiol., 42, 181-185.
[Kovalenko 2007] Kovalenko, G.A.; Perminova, L.V.; Terenteva, T.G.; Plaksin, G.V. Catalytic properties of glucoamylase immobilized on synthetic carbon material Sibunit (2007), Appl. Biochem. Microbiol., 43, 374-378.
[Xu 2008] Xu, X.; Huang, J.; Fang, J.; Lin, C.; Cheng, J.; Shen, Z. Expression of a fungal glucoamylase in transgenic rice seeds (2008), Protein Expr. Purif., 61, 113-116.
[Kim 2010] Kim, J.H.; Kim, H.R.; Lim, M.H.; Ko, H.M.; Chin, J.E.; Lee, H.B.; Kim, I.C.; Bai, S. Construction of a direct starch-fermenting industrial strain of Saccharomyces cerevisiae producing glucoamylase, alpha-amylase and debranching enzyme (2010), Biotechnol. Lett., 32, 713-719.
[Kumar 2009] Kumar, P.; Satyanarayana, T. Microbial glucoamylases: characteristics and applications (2009), Crit. Rev. Biotechnol., 29, 225-255.
[Pavezzi 2011] Pavezzi, F.C.; Carneiro, A.A.; Bocchini-Martins, D.A.; Alves-Prado, H.F.; Ferreira, H.; Martins, P.M.; Gomes, E.; da Silva, R. Influence of different substrates on the production of a mutant thermostable glucoamylase in submerged fermentation (2011), Appl. Biochem. Biotechnol., 163, 14-24.
[Surzhik 2010] Surzhik, M.; Churkina, S.; Shmidt, A.; Shvetsov, A.; Kozhina, T.; Firsov, D.; Firsov, L.; Petukhov, M. The effect of point amino acid substitutions in an internal alpha-helix on thermostability of Aspergillus awamori X100 glucoamylase (2010), Appl. Biochem. Microbiol., 46, 206-211.